Organism: Homo sapiens
Category: Metabolic

## Description
Metabolites of sildenafil are predicted with biotransformer.

## Proteins
Cytochrome P450 3A4 (CYP3A4, P08684)

## Compounds and other labels in the diagram
Liver; Zafirlukast

## References
PMID 35536252, PMID 11181494, PMID 3460094, PMID 3267210

Pathway: Zafirlukast Predicted Metabolism Pathway (SMP0174681, PW176359)